# Lpcat1, lysophosphatidylcholine acyltransferase 1 (Rattus norvegicus)

Lipid-related gene in the LIPID MAPS Proteome Database (LMP013441). Gene ID 361467. UniProt Q1HAQ0.

Synonyms: Aytl2; RGD1311599;
Alternate names: lysophosphatidylcholine acyltransferase 1; LPCAT-1; lysoPAFAT; LPC acyltransferase 1; acyltransferase-like 2; lysoPC acyltransferase 1; lyso-PAF acetyltransferase; acetyl-CoA:lyso-PAF acetyltransferase; 1-acylglycerophosphocholine O-acyltransferase; 1-alkylglycerophosphocholine O-acetyltransferase; acetyl-CoA:lyso-platelet-activating factor acetyltransferase;
Map Location: 1p11
EC Number: 2.3.1.23
Catalytic Activity: Acetyl-CoA + 1-alkyl-sn-glycero-3- phosphocholine = CoA + 2-acetyl-1-alkyl-sn-glycero-3- phosphocholine.
Catalytic Activity: Acyl-CoA + 1-acyl-sn-glycero-3-phosphocholine = CoA + 1,2-diacyl-sn-glycero-3-phosphocholine.
Enzyme Regulation: Not activated by inflammatory stimulation. Inhibited by Cu(2+) and Fe(2+). Activity is not affected by Co(2+), Mg(2+) or Mn(2+) (By similarity)
Function: Possesses both acyltransferase and acetyltransferase activities. Activity is calcium-independent. Mediates the conversion of 1-acyl-sn-glycero-3-phosphocholine (LPC) into phosphatidylcholine (PC). Displays a clear preference for saturated fatty acyl-CoAs, and 1-myristoyl or 1-palmitoyl LPC as acyl donors and acceptors, respectively. May synthesize phosphatidylcholine in pulmonary surfactant, thereby playing a pivotal role in respiratory physiology
Induction: By FGF7
Pathway: Lipid metabolism; phospholipid metabolism.
Similarity: Belongs to the 1-acyl-sn-glycerol-3-phosphate acyltransferase family
Similarity: Contains 2 EF-hand domains. {ECO:0000255 PROSITE- ProRule:PRU00448}.
Subcellular Location: Endoplasmic reticulum membrane {ECO:0000250}; Single-pass type II membrane protein . Golgi apparatus membrane ; Single-pass type II membrane protein {ECO:0000250}. Lipid droplet . Note=May adopt a monotopic topology when embedded in the lipid monolayer of the lipid droplet, with both termini exposed to the cytoplasm
Tissue Specificity: Enriched in alveolar type II cells of lung. Also highly expressed in stomach. {ECO:0000269 PubMed:16704971, ECO:0000269 PubMed:16864775}.
KEGG pathways: Ether lipid metabolism; Glycerophospholipid metabolism; Metabolic pathways
Reactome pathways: Acyl chain remodelling of PC; Acyl chain remodelling of PG; Fatty acid, triacylglycerol, and ketone body metabolism; Glycerophospholipid biosynthesis; Metabolism; Metabolism of lipids and lipoproteins; Phospholipid metabolism; Synthesis of PA; Triglyceride Biosynthesis
GO function: 1-acylglycerophosphocholine O-acyltransferase activity (ISS); 1-alkenylglycerophosphocholine O-acyltransferase activity (IEA); 1-alkylglycerophosphocholine O-acetyltransferase activity (IEA); 1-alkylglycerophosphocholine O-acyltransferase activity (IEA); calcium ion binding (IEA)
GO process: negative regulation of phosphatidylcholine biosynthetic process (IEA); phosphatidylcholine acyl-chain remodeling (IEA); phospholipid biosynthetic process (ISS); positive regulation of protein catabolic process (IEA); retina development in camera-type eye (IEA); surfactant homeostasis (IEA)
GO component: endoplasmic reticulum (ISS); Golgi apparatus (ISS); integral component of membrane (IEA); lipid particle (IEA)
Domains: EF-Hand 1, calcium-binding site; EF-hand domain; EF-hand domain pair; Phospholipid/glycerol acyltransferase